Pathway figure: Two pathways of antigen presentation underlying initiation of type 1 diabetes
Paper: Antigen recognition in autoimmune diabetes: a novel pathway underlying disease initiation. Xiaoxiao Wan, et al. Precis Clin Med. 2018 Dec;1(3):102-110. PMC6333048, F1
Candidate Homo sapiens genes, from OCR of the figure and alias matching: TRB, TRD, TRG, TRA, APCS

Caption: Two pathways of antigen presentation underlying initiation of type 1 diabetes. In the islet of Langerhans, the resident macrophages are in close contact with the β cells. This “β cell-macrophage synapse” involves extensive membrane activities and results in passage of β cell granules to the macrophages. In the context of autoimmunity, the macrophages that take up the granules adequately present β cell antigens to the T cells that have entered the islets (intra-islet pathway), a key process in mediation of local inflammation. The physiological roles of the macrophages at the steady state are less well understood. One possibility is to sense phlogogens in the blood and orchestrate the defense against pathogens. The β cells spontaneously generate insulin peptides in a set of vesicles termed crinophagic bodies. The crinophagic pathway is a natural mechanism by which the β cells catabolize excessive production of regular insulin dense core granules. In response to glucose, these catabolized products are released into circulation and can be presented by APCs in the secondary lymphoid tissues and recognized by T cells (peripheral pathway). Although the effects of the released peptides in T cell biology are not completely understood, one indicator T cell acquires an activation phenotype that promotes diabetogenicity. APC, antigen presenting cell ; MHC-II, major histocompatibility complex II; TCR, T cell receptor.
